MDC1-MRE11-RAD50-NBS1 complex
Homo sapiens, CORUM

In response to ionizing radiation, MDC1 is hyperphosphorylated and rapidly relocalizes to nuclear foci that also contain the MRE11 complex. MDC1-mediated focus formation by the MRE11 complex at sites of DNA damage is crucial for the efficient activation of the intra-S-phase checkpoint.

Functions: cell cycle checkpoint signaling; nucleus; DNA repair; DNA damage response
Purification: coimmunoprecipitation; pull down
Reference: PMID 12607003

Subunits (4):
- NBN (nibrin): Nibrin
- MRE11 (MRE11 double strand break repair nuclease): Double-strand break repair protein MRE11
- MDC1 (mediator of DNA damage checkpoint 1): Mediator of DNA damage checkpoint protein 1
- RAD50 (RAD50 double strand break repair protein): DNA repair protein RAD50
